Fam49a: innate immunity interactions
Curated in InnateDB. Organism: Mus musculus.

- Fam49a interacts with Tal1 (physical association; Fam49a dna). chromatin immunoprecipitation assay, hematopoietic progenitor cell, hematopoietic cell line, PMID 19346495